Pathway figure: Early MIA pathway MDR-catalyzed reactions
Paper: A Tight-Knit
Family: The Medium-Chain Dehydrogenase/Reductases
of Monoterpene Indole Alkaloid Biosynthesis. Samuel C. Carr, et al. Biochemistry. 2025 Jun 19;64(13). PMC12224309, F3

Caption: Early MIA pathway MDR-catalyzed reactions. (a) 8HGO catalyzed oxidation of 8-hydroxygeraniol. (b) MDR-catalyzed reductive trappings of strictosidine aglycone by DPAS, THAS/HYS, DCS, GS, and YOS. MDRs are highlighted based on their catalytic architectures described in the text: gray (canonical), cyan (THAS-like), magenta (DPAS-like), and green (RedOx1-like). Abbreviations: 8-hydroxygeraniol oxidoreductase (8HGO), strictosidine β-d-glucosidase (SGD), geissoschizine synthase (GS), dihydrocorynantheine synthases (DCS), tetrahydroalstonine synthase (THAS), heteroyohimbine synthase (HYS), yohimbine synthase (YOS), dihydroprecondylocarpine acetate synthase (DPAS)
